A biochemical reaction

Equation
ATP + 5-Amino-1-(beta-D-ribosyl)imidazole <=> ADP + Aminoimidazole ribotide

Compounds
ATP (C00002, C10H16N5O13P3)
ADP (C00008, C10H15N5O10P2)
Aminoimidazole ribotide (C03373, C8H14N3O7P)
5-Amino-1-(beta-D-ribosyl)imidazole (C22030, C8H13N3O4)

Substrate-product pairs
ATP / ADP (RC00002)
Aminoimidazole ribotide / 5-Amino-1-(beta-D-ribosyl)imidazole (RC00017)

This reaction is ATP:5-amino-1-(beta-D-ribosyl)imidazole 5'-phosphotransferase.
KEGG reaction R12245

Enzymes
aminoimidazole riboside kinase (EC 2.7.1.223)

Orthologs
aminoimidazole riboside kinase (K23147)
